MNXR193399: short-chain acyl-CoA dehydrogenase

Reaction: (2E)-pentenoyl-CoA + a reduced electron-transfer flavoprotein = pentanoyl-CoA + an oxidized electron-transfer flavoprotein
Not balanced or not checked.
Compounds:
- (2E)-pentenoyl-CoA (MNXM1104255; chebi:86160), C26H38N7O17P3S, charge -4, SMILES CC/C=C/C(=O)SCCNC(=O)CCNC(=O)[C@H](O)C(C)(C)COP(=O)([O-])OP(=O)([O-])OC[C@H]1O[C@@H](N2C=NC3=C2N=CN=C3N)[C@H](O)[C@@H]1OP(=O)([O-])[O-]
- a reduced electron-transfer flavoprotein (MNXM2229; metacycM:ETF-Reduced), C13H13N4O2*, charge 0, SMILES [*]CN1C2=C(C=C(C)C(C)=C2)NC2=C1NC(=O)NC2=O
- pentanoyl-CoA (MNXM1104372; chebi:57389), C26H40N7O17P3S, charge -4, SMILES CCCCC(=O)SCCNC(=O)CCNC(=O)[C@H](O)C(C)(C)COP(=O)([O-])OP(=O)([O-])OC[C@H]1O[C@@H](N2C=NC3=C2N=CN=C3N)[C@H](O)[C@@H]1OP(=O)([O-])[O-]
- an oxidized electron-transfer flavoprotein (MNXM53428; metacycM:ETF-Oxidized), C13H10N4O2*, charge -1, SMILES [*]CN1C2=CC(C)=C(C)C=C2N=C2C(=O)[N-]C(=O)N=C21
EC numbers: 1.3.8.1 (short-chain acyl-CoA dehydrogenase)

The same reaction in each source database:
- MetaCyc RXN-21769: pentanoyl-CoA + an oxidized electron-transfer flavoprotein + H+ => (2E)-pent-2-enoyl-CoA + a reduced electron-transfer flavoprotein
